4-(Trimethylammonio)but-2-enoate (cpd02543) in ModelSEED biochemistry

formula C7H13NO2, charge 0, mass 143.0; SMILES C[N+](C)(C)C/C=C/C(=O)[O-]; InChIKey GUYHPGUANSLONG-SNAWJCMRSA-N

Synonyms: (2E)-4-(trimethylammonio)but-2-enoate; (3-carboxyallyl)trimethylammonium hydroxide, inner salt; (E)-4-(Trimethylammonio)but-2-enoate; (E)-4-(trimethylamino)but-2-enoate; 4-(trimethylamino)but-2-enoate; Crotonobetaine; Crotonsaeurebetain; croton betaine

KEGG C04114; MetaCyc CROTONO-BETAINE; ChEBI 17237

Formed in:
- Carnitine <=> H2O + 4-(Trimethylammonio)but-2-enoate (rxn01410, EC 4.2.1.89)
- gamma-butyrobetaine + Acceptor <=> 4-(Trimethylammonio)but-2-enoate + Donor-H2 (rxn19328, EC 1.3.99.-)
- H2O + crotonobetainyl-CoA => CoA + H+ + 4-(Trimethylammonio)but-2-enoate (rxn19330, EC 6.3.2.-)
- Carnitine + crotonobetainyl-CoA <=> 4-(Trimethylammonio)but-2-enoate + Carnitinyl-CoA (rxn40390, EC 2.8.3.21)
Consumed in:
- ATP + CoA + 4-(Trimethylammonio)but-2-enoate <=> PPi + AMP + crotonobetainyl-CoA (rxn49925)